Betamethasone
KEGG compound C06848

Properties:
Formula: C22H29FO5
Exact mass: 392.1999
Mol weight: 392.46

Comment:
Same as: D00244

Cross-references:
CAS: 378-44-9
PubChem: 9066
